Curated chemical-gene interactions, Comparative Toxicogenomics Database
Organism: Tetraodon

Interactions in context:
- the compound binds to and results in increased activity of NR1H4 protein (PMID 21291553)
- the compound binds to and results in increased activity of NR1I2 protein (PMID 21291553)

Compound: Deoxycholic Acid (MeSH D003840)
